Curated chemical-gene interactions, Comparative Toxicogenomics Database
Organism: Homo sapiens

The compound binds to protein:
- TACR1 (PMID 8880065)

Compound: S 18523 (MeSH C103198)
